MNXR106492: Gylcine dehydrogenase (deamidating)

Reaction: NADH + H(+) + glyoxylate + NH4(+) = glycine + NAD(+) + H2O
Mass and charge balanced.
Compounds:
- NADH (MNXM10; chebi:57945), C21H27N7O14P2, charge -2, SMILES NC(=O)C1=CN([C@@H]2O[C@H](COP(=O)([O-])OP(=O)([O-])OC[C@H]3O[C@@H](N4C=NC5=C4N=CN=C5N)[C@H](O)[C@@H]3O)[C@@H](O)[C@H]2O)C=CC1
- H(+) (MNXM1; mnx:PROTON), H, charge 1, SMILES [H+]
- glyoxylate (MNXM69; chebi:36655), C2HO3, charge -1, SMILES O=CC(=O)[O-]
- NH4(+) (MNXM729302; chebi:28938), H4N, charge 1, SMILES [H][N+]([H])([H])[H]
- glycine (MNXM29; chebi:57305), C2H5NO2, charge 0, SMILES [NH3+]CC(=O)[O-]
- NAD(+) (MNXM8; chebi:57540), C21H26N7O14P2, charge -1, SMILES NC(=O)C1=CC=C[N+]([C@@H]2O[C@H](COP(=O)([O-])OP(=O)([O-])OC[C@H]3O[C@@H](N4C=NC5=C4N=CN=C5N)[C@H](O)[C@@H]3O)[C@@H](O)[C@H]2O)=C1
- H2O (WATER; mnx:WATER), H2O, charge 0, SMILES [H]O[H]
EC numbers: 1.4.1.1 (alanine dehydrogenase); 1.4.1.10 (glycine dehydrogenase)

The same reaction in each source database:
- BiGG GLYDHDA (Gylcine dehydrogenase (deamidating)): Glyoxylate + H+ + Nicotinamide adenine dinucleotide - reduced + Ammonium = Glycine + H2O H2O + Nicotinamide adenine dinucleotide
- BiGG GOR1 (Glycine oxidoreductase (NADH)): Glycine + H2O H2O + Nicotinamide adenine dinucleotide = Glyoxylate + 2 H+ + Nicotinamide adenine dinucleotide - reduced + Ammonia
- KEGG R00365 (glycine:NAD+ oxidoreductase (deaminating)): Glycine + H2O + NAD+ <=> Glyoxylate + Ammonia + NADH + H+
- MetaCyc GLYCINE-DEHYDROGENASE-RXN: glycine + H2O + NAD+ <= glyoxylate + ammonium + NADH + H+
- Rhea 15721: glycine + NAD(+) + H2O = glyoxylate + NH4(+) + NADH + H(+)
- ModelSEED rxn00268 (glycine:NAD+ oxidoreductase (deaminating); R00365; glycine dehydrogenase): H2O + NAD + Glycine = NADH + NH3 + Glyoxalate + H+
- ModelSEED rxn30314 (glycine:NAD+ oxidoreductase (deaminating); GLYD; glycine dehydrogenase): H2O + NAD + Glycine = NADH + NH3 + Glyoxalate + H+
